Protein Lactylation Critically Regulates Energy Metabolism in the Protozoan Parasite Trypanosoma brucei
Protein Lactylation Critically Regulates Energy Metabolism in the Protozoan Parasite Trypanosoma brucei. Naiwen Zhang, et al. Front Cell Dev Biol. 2021;9:719720. PMC8551762, F7

Lactate production and lactylation in the glycolysis of T. brucei. Schematic diagram of the glycolytic pathway and lactate production pathway in T. brucei. Glycerol 3-phosphate (G3P) is re-oxidized by mitochondrial glycerol phosphate complex and returned to the glycosome for further cycling. Green rectangles represent end-products which must be excreted by parasite to maintain homeostasis and ensure survival. Blue ellipses represent enzymes of the metabolic pathways. Each purple sphere represents a lactylated site on the protein. Abbreviations: G-6-P, glucose 6-phosphate; F-6-P, fructose 6-phosphate; F-1,6-BP, fructose 1,6-bisphosphate; DHAP, dihydroxyacetone phosphate; GA-3-P, glyceraldehyde 3-phosphate; G-3-P, glycerol-3-phosphate; 1,3-BPGA, 1,3-bisphosphoglycerate; 3-PGA, 3-phosphoglycerate; 2-PGA, 2-phosphoglycerate; PEP, phosphoenolpyruvate; HK, hexokinase; PGI, glucose phosphate isomerase; PFK, phosphofructokinase; TPI, triosephosphate isomerase; GPDH, glycerol-3-phosphate dehydrogenase; GK, glycerol kinase; GAPDH, glyceraldehyde-3-phosphate dehydrogenase; PGK, phosphoglycerate kinase; PGM, phosphoglycerate mutase; PYK, pyruvate kinase; G6PDH, glucose-6-phosphate dehydrogenase; MeGR, methylglyoxal reductase; LADH, lactaldehyde dehydrogenase; and GLO2, glyoxalase II.
